AIM10 (SGD:S000000889)
GO-CAM causal activity model. Organism: Saccharomyces cerevisiae S288C.

Annotated activities:
- AIM10 has no recorded biological process [GO_REF:0000015]
- AIM10 has proline-tRNA ligase activity [PMID 9392082]
Other statements:
- AIM10 (located in mitochondrion) [PMID 24769239]